Pathways for the disposal of the mutant form of AT, ATZ, as potential therapeutic targets in ATD
Mysteries of α1-antitrypsin deficiency: emerging therapeutic strategies for a challenging disease. Raafe Ghouse, et al. Dis Model Mech. 2014 Apr;7(4):411-419. PMC3974452, Fig. 2

Pathways for the disposal of the mutant form of AT, ATZ, as potential therapeutic targets in ATD. Unlike wild-type AT, which efficiently traverses the conventional secretory pathway, the majority of mutant ATZ accumulates in the ER. Soluble forms of ATZ (ATZ monomers) are presumably degraded by the proteasomal pathway, whereas insoluble forms of ATZ (ATZ aggregates) are degraded by autophagy. Emerging candidate therapies that target these disposal pathways include carbamazepine, which has been shown to increase both proteosomal and autophagic disposal of ATZ. Autophagy enhancers such as certain phenothiazines and the novel Tat-beclin 1 peptide, an autophagy-inducing peptide, enhance autophagic disposal of ATZ. Ub, ubiquitin.
